MNXR180945: metarhodopsin hydrolase (spontaneous)

Reaction: all-trans-retinal (MNXM1364167) = Metarhodopsin (MNXM735304) + H2O (WATER)
Not balanced or not checked.

The same reaction in each source database:
- ModelSEED rxn35461 (metarhodopsin hydrolase (spontaneous); R_METARHODOPSINH): H2O + Metarhodopsin = 2 H+ + Retinal
